Transcription factor: Spic (Spi-C transcription factor (Spi-1/PU.1 related))
Species: Mus musculus
Database: TRRUST v2
Content: regulatory links found by sentence-based text mining and checked by hand

Activated targets (2):
- Fcer2a (Fc receptor, IgE, low affinity II, alpha polypeptide): PMID 21057087
- Nfkb1 (nuclear factor of kappa light polypeptide gene enhancer in B cells 1, p105): PMID 25769919

Targets, direction not stated (3):
- Cd5l (CD5 antigen-like): PMID 16127159
- Fcgr2b (Fc receptor, IgG, low affinity IIb): PMID 16887979
- Mmp12 (matrix metallopeptidase 12): PMID 16127159
